Olfr1104 (MGI:MGI:3030938)
GO-CAM causal activity model. Organism: Mus musculus.

Annotated activities:
- Or8i2 acts causally upstream of or within sensory perception of smell [sequence alignment: PMID 14611657]
- Or8i2 acts causally upstream of or within G protein-coupled receptor signaling pathway [sequence alignment: PMID 14611657]
- Or8i2 has olfactory receptor activity [sequence alignment: PMID 14611657]
Other statements:
- Or8i2 (located in membrane) [sequence alignment: PMID 14611657]